Predicted human protein complexes, hu.MAP 2.0, confidence level 5 of 5 (1 is the highest)

Complex 03919: MAN2C1, CDC20B, PLK1, SNCA, TMF1
Complex 03924: BTNL3, ITGA5
Complex 03925: NCR3LG1, SLC39A5, SLC39A6, PIP4P2, RYK
Complex 03929: SLC4A7, DAZAP2, CLCC1, GDE1
Complex 03932: ALYREF, WDR74, LIG3
Complex 03934: FAM98B, ALKBH6, ARB2A, EFL1
Complex 03936: TIMM10, TIMM9, HM13
Complex 03939: IGFBP1, PTPN3, IGF2
Complex 03940: MARCKSL1, EEF1B2, HUWE1, EIF5B, PTMA
Complex 03941: LONRF1, ISCU
Complex 03942: METAP2, PLIN5
Complex 03949: SEMA4D, VCAM1
Complex 03951: NFS1, CDNF
Complex 03953: STAT1, STAT2, WARS2, IRF9, DPP9
Complex 03954: MARVELD2, CTBS
Complex 03960: TSC22D2, TSC22D1, TSC22D3, TSC22D4, NRBP2, NRBP1
Complex 03965: SDCBP2, MARK3, PIM1, PIM3
Complex 03968: ELMO1, DOCK3, DOCK4, DOCK1, ELMO3
Complex 03969: TSG101, VPS37A, VPS37B, MVB12A, VPS37C, UBAP1, VPS28, UMAD1
Complex 03970: ATP5IF1, ATP5F1C, MT-ATP6, ATP5F1D, MT-ATP8, TAS2R41, ATP5F1A, ATP5F1B, ATP5F1E, DNAJC28, ATPAF1, ATP5MG, ATP5PF, MT-CO2, ATP5PD, ATP5ME, ATP5MF, ATP5PO, ATP5PB, CERS2, VDAC2, RER1, KDSR, HM13, PIGM, TSPO, SCD
Complex 03975: SERPINE1, DPY19L1, TNFRSF8, TRAF3, NAA20, CEP57, CMC2, GMFB
Complex 03978: RNF146, CHD1L
Complex 03980: SCGB1D1, CLSTN1, LIFR
Complex 03981: ATXN7L3, ATXN7L1, USP27X, ATXN7
Complex 03983: HS3ST2, SCARA5, NRM
Complex 03984: XPNPEP3, DIABLO, DUSP22, BIRC7, LRRN2, GNA14, XIAP
Complex 03986: TSR3, MAF1
Complex 03987: NUP210, SCPEP1, SARS1, NLRP9, RASA1
Complex 03988: EXT2, INVS
Complex 03989: CALCOCO1, KIF13A, AP1S3, UTP25, ITSN2, AP2M1, GULP1, SNX29, REXO1, PER1, NUMB, PJA2, SV2A, MEA1, BCR
Complex 03990: YTHDF1, YTHDF2, YTHDF3, NLRP4
Complex 03996: GTF3C6, MTNAP1, METTL8, GMEB1, GMEB2, CD44
Complex 03997: MLLT10, PDZRN3, ZC3H10, FAM13C, GULP1, CEBPG, DOT1L, MLLT6
Complex 03998: SUGP1, VPS25, VPS36, RBM10, BTAF1, SNF8
Complex 03999: MEIS2, MEIS3, PIGL, PBX4
Complex 04002: TSEN15, GREB1L, TSEN34, TSEN54, TSEN2, CLP1
Complex 04003: EPM2AIP1, ZSCAN18, ZNF396, ZSCAN1, ZNF496, MZF1
Complex 04009: SLC39A10, ARL6IP6, SCARF2, TRIM59, SPINT2, GTPBP3, FRMD5
Complex 04011: AMOTL2, TEAD2, WWTR1, VGLL4, TEAD3, TEAD4, TEAD1, YAP1
Complex 04016: IRF2BP1, IRF2BP2, ARFGAP2, IRF2BPL, VGLL4, TEAD3